Curated chemical-gene interactions, Comparative Toxicogenomics Database
Organism: Rattus norvegicus

Effects on cell and tissue processes:
- the compound results in decreased vasoconstriction, in Muscle, Skeletal, Blood Vessels (PMID 10729242)

Compound: CV 3988 (MeSH C037913)
